Pathway: protoporphyrin-IX biosynthesis
Organism: Thermosipho africanus (strain TCF52B)

Class: Porphyrin-containing compound metabolism

Sub-pathway: 5-aminolevulinate from L-glutamyl-tRNA(Glu)
Step 2 of 2: Glutamate-1-semialdehyde 2,1-aminomutase, gene hemL (THA_1081), UniProt B7IHH3, EC 5.4.3.8
  (S)-4-amino-5-oxopentanoate = 5-aminolevulinate [RHEA:14265]
  Cofactors: pyridoxal 5'-phosphate
  Location: Cytoplasm
  Evidence for the pathway: by sequence model
